Glycine biosynthesis in Cyanothece sp. (strain PCC 7425 / ATCC 29141)

Class: Amino-acid biosynthesis

Sub-pathway: glycine from L-serine
Step 1 of 1: Serine hydroxymethyltransferase, gene glyA (Cyan7425_1678), UniProt B8HR59, EC 2.1.2.1
  (6R)-5,10-methylene-5,6,7,8-tetrahydrofolate + glycine + H2O = (6S)-5,6,7,8-tetrahydrofolate + L-serine [RHEA:15481]
  Cofactors: pyridoxal 5'-phosphate
  Location: Cytoplasm
  Evidence for the pathway: by sequence model
